Kinase: Frk (fyn-related kinase)
Organism: Mus musculus
Source: PhosphoSitePlus kinase-substrate dataset
Notation: residue and position, then seven residues on each side, with modifiable residues in lower case

Substrates (3):
- Fos (Fos proto-oncogene, AP-1 transcription factor subunit): T232 GGLPEAStPESEEAF (in vitro, human kinase)
- Frk (fyn-related kinase): Y394 kVDNEDIyESKHEIK in PK_Tyr_Ser-Thr (in vitro)
- Grin2b (glutamate receptor, ionotropic, NMDA2B (epsilon 2)): Y1070 IsTHtVTyGNIEGNA in NMDAR2_C (in vivo)
